Summary of the proposed mechanisms involved in the regulation of gene expression by PNX in mHypoA-GnRH/GFP and mHypoA-Kiss/GFP-3 cell models
Phoenixin: uncovering its receptor, signaling and functions. Emma K Mcilwraith, et al. Acta Pharmacol Sin. 2018 May;39(5):774-778. PMC5943909, F1

Summary of the proposed mechanisms involved in the regulation of gene expression by PNX in mHypoA-GnRH/GFP and mHypoA-Kiss/GFP-3 cell models. GPR173 has been identified as the cognate receptor for GPR173 (PNX-R). PNX increases the phosphorylation of CREB, suggesting that it activates a Gαs protein and the cAMP/PKA pathway. PKA was shown to be necessary to induce changes in GnRH, Kiss-1, Oct-1 and C/EBPb mRNA expression by PNX. This pathway may therefore mediate the hypothalamic changes in mRNA expression by PNX (from Treen et al).

Candidate Homo sapiens genes, from OCR of the figure and alias matching: GPR173, GNRHR, KISS1
